A compound

Properties
- Formula: C9H8O3
- Exact mass: 164.0473
- Mol weight: 164.16

Reactions
- trans-Cinnamate + Oxygen + NADPH + H+ <=> this compound + NADP+ + H2O (R02254, EC 1.14.13.14)
- 3-(2-Hydroxyphenyl)propanoate + NAD+ <=> this compound + NADH + H+ (R03709, EC 1.3.1.11)
- UDP-glucose + this compound <=> UDP + trans-beta-D-Glucosyl-2-hydroxycinnamate (R03710, EC 2.4.1.114)

Pathways
- Phenylalanine metabolism (map00360)
- Biosynthesis of various plant secondary metabolites (map00999)
- Metabolic pathways (map01100)
- Biosynthesis of secondary metabolites (map01110)
- Microbial metabolism in diverse environments (map01120)

Classification
- Phytochemical compounds > Phenylpropanoids > Monolignols > Others

Name of this compound: trans-2-Hydroxycinnamate
KEGG compound C01772
Also called: trans-2-Hydroxycinnamic acid; 2-Hydroxycinnamate; 2-Coumaric acid; o-Coumaric acid; 2-Coumarate

Cross-references
- CAS: 614-60-8
- PubChem: 4905
- KNApSAcK: C00002729
- PDB-CCD: 2HC[PDBj]
- NIKKAJI: J55.415D
